Ortholog: outer membrane protein PltN
KEGG ortholog K25184
Symbol: pltN

[Functional classification]
  KEGG Orthology (KO) > Brite Hierarchies > Protein families: signaling and cellular processes > Transporters
  Transporters > ABC transporters, prokaryotic type > ABC-2 type and other transporters > Pyoluteorin transporter

[Cross-references]
  COG: COG1538
  TC: 1.B.17 3.A.1.105.4

[References]
  Huang X et al. Identification and characterization of a putative ABC transporter PltHIJKN required for pyoluteorin production in Pseudomonas sp. M18. Gene 376:68-78 (2006) PMID:16581203
